Organism: Escherichia coli K-12 MG1655
EC: 2.4.2.21
General function: Involved in nicotinate-nucleotide-dimethylbenzimidazole phosphoribosyltransferase activity
Specific function: Catalyzes the synthesis of alpha-ribazole-5'-phosphate from nicotinate mononucleotide (NAMN) and 5,6- dimethylbenzimidazole (DMB)

## Pathways
adenosylcobalamin salvage from cobinamide (PW001884)

## Metabolites
Dimethylbenzimidazole; Hydrogen ion; N1-(5-Phospho-a-D-ribosyl)-5,6-dimethylbenzimidazole; Nicotinamide ribotide; Nicotinic acid

## Gene Ontology
Function: catalytic activity; nicotinate-nucleotide-dimethylbenzimidazole phosphoribosyltransferase activity; transferase activity; transferase activity, transferring glycosyl groups; transferase activity, transferring pentosyl groups
Process: cellular nitrogen compound metabolic process; cobalamin biosynthetic process; metabolic process; nitrogen compound metabolic process; nucleobase, nucleoside and nucleotide metabolic process; nucleobase, nucleoside, nucleotide and nucleic acid metabolic process; nucleoside biosynthetic process; nucleoside metabolic process; porphyrin biosynthetic process; porphyrin metabolic process; tetrapyrrole metabolic process

## References
PMID 9278503, PMID 16738553, PMID 9097040, PMID 7592411

Protein: Nicotinate-nucleotide--dimethylbenzimidazole phosphoribosyltransferase (cobT, b1991, UniProt P36562); also called NN:DBI PRT, N(1)-alpha-phosphoribosyltransferase